10,12-octadecadienoic acid
Mus musculus, Comparative Toxicogenomics Database, MeSH C094849

Effects on cell and tissue processes:
- [Diquat affects fatty acid metabolic process] which results in increased abundance of 10,12-octadecadienoic acid, in Kidney (PMID 36851058)
